Organism: Histophilus somni (strain 2336) (Haemophilus somnus)

Sub-pathway: N-acetyl-alpha-D-glucosamine 1-phosphate from alpha-D-glucosamine 6-phosphate (route II)
Step 2 of 2: Bifunctional protein GlmU, gene glmU (HSM_0204), UniProt B0UW09, EC 2.7.7.23, 2.3.1.157
  alpha-D-glucosamine 1-phosphate + acetyl-CoA = N-acetyl-alpha-D-glucosamine 1-phosphate + CoA + H(+) [RHEA:13725]
  N-acetyl-alpha-D-glucosamine 1-phosphate + UTP + H(+) = UDP-N-acetyl-alpha-D-glucosamine + diphosphate [RHEA:13509]
  Cofactors: Mg(2+)
  Location: Cytoplasm
  Evidence for the pathway: by sequence model

Sub-pathway: UDP-N-acetyl-alpha-D-glucosamine from N-acetyl-alpha-D-glucosamine 1-phosphate
Step 1 of 1: Bifunctional protein GlmU, gene glmU (HSM_0204), UniProt B0UW09, EC 2.7.7.23, 2.3.1.157
  alpha-D-glucosamine 1-phosphate + acetyl-CoA = N-acetyl-alpha-D-glucosamine 1-phosphate + CoA + H(+) [RHEA:13725]
  N-acetyl-alpha-D-glucosamine 1-phosphate + UTP + H(+) = UDP-N-acetyl-alpha-D-glucosamine + diphosphate [RHEA:13509]
  Cofactors: Mg(2+)
  Location: Cytoplasm
  Evidence for the pathway: by sequence model

Pathway: UDP-N-acetyl-alpha-D-glucosamine biosynthesis (nucleotide-sugar biosynthesis) in Histophilus somni (strain 2336) (Haemophilus somnus).
